Olfr954 (MGI:MGI:3030788)
GO-CAM causal activity model. Organism: Mus musculus.

Annotated activities:
- Or8g34 acts causally upstream of or within G protein-coupled receptor signaling pathway [sequence alignment: PMID 14611657]
- Or8g34 acts causally upstream of or within sensory perception of smell [sequence alignment: PMID 14611657]
- Or8g34 has olfactory receptor activity [sequence alignment: PMID 14611657]
Other statements:
- Or8g34 (located in membrane) [sequence alignment: PMID 14611657]